Tezacaftor (USAN/INN)
KEGG drug D11041

## Properties
* Formula: C26H27F3N2O6
* Exact mass: 520.1821
* Mol weight: 520.50

## Efficacy
* CFTR modulator

## Targets
* CFTR (ABCC7)

## Pathways of the targets
* ABC transporters (hsa02010)

## Classification
* Target-based classification of drugs > Transporters > ABC transporters > ABCC subfamily > CFTR (ABCC7)

## Comment
* Treatment of cystic fibrosis
* Product (mixture): D11042<US> D11700<US> D13024<US>

## Cross-references
* CAS: 1152311-62-0
* PubChem: 355052575
* ChEBI: 234517
* PDB-CCD: CV6[PDBj]
